# Trinitrotoluene degradation (ec00633)

Organism: Escherichia coli K-12 MG1655
Source: ECMDB

## Proteins
Hydrogenase-1 large chain (hyaB, b0973, P0ACD8); Hydrogenase-1 small chain (hyaA, b0972, P69739); Hydrogenase-2 large chain (hybC, b2994, P0ACE0); Hydrogenase-2 small chain (hybO, b2997, P69741); N-ethylmaleimide reductase, FMN-linked (EC:1.-.-.-) (nemA, b1650, P77258); Oxygen-insensitive NAD(P)H nitroreductase (nfnB, b0578, P38489); Probable pyruvate-flavodoxin oxidoreductase (ydbK, b1378, P52647); nitroreductase A, NADPH-dependent, FMN-dependent (EC:1.-.-.-) (nfsA, b0851, P17117)

## Metabolites
(S)-Methylmalonic acid semialdehyde; 6,7-Dihydropteridine; Acetyl-CoA; Carbon dioxide; Coenzyme A; Hydrogen (gas); Hydrogen ion; NAD; NADH; NADP; NADPH; Pyruvic acid; Tetrahydropteridine